Organism: Homo sapiens
Specific function: Produced by macrophages, IFN-alpha have antiviral activities. Interferon stimulates the production of two enzymes: a protein kinase and an oligoadenylate synthetase.
Domains: Interferon (PF00143)

Pathways
Autoimmune thyroid disease (map05320); Coronavirus disease - COVID-19 (map05171); Cytokine-cytokine receptor interaction (map04060); Cytosolic DNA-sensing pathway (map04623); Epstein-Barr virus infection (map05169); Hepatitis B (map05161); Hepatitis C (map05160); Herpes simplex virus 1 infection (map05168); Human cytomegalovirus infection (map05163); Human immunodeficiency virus 1 infection (map05170); Human papillomavirus infection (map05165); Influenza A (map05164); JAK-STAT signaling pathway (map04630); Kaposi sarcoma-associated herpesvirus infection (map05167); Lipid and atherosclerosis (map05417); Measles (map05162); Natural killer cell mediated cytotoxicity (map04650); Necroptosis (map04217); NOD-like receptor signaling pathway (map04621); PI3K-Akt signaling pathway (map04151); RIG-I-like receptor signaling pathway (map04622); Toll-like receptor signaling pathway (map04620); Tuberculosis (map05152)

Associated metabolites
Oligoadenylate

Gene Ontology
Biological process: defense response to virus; T cell activation involved in immune response; B cell differentiation; blood coagulation; humoral immune response; response to exogenous dsRNA; cytokine-mediated signaling pathway; positive regulation of peptidyl-serine phosphorylation of STAT protein; type I interferon-mediated signaling pathway; B cell proliferation; adaptive immune response; natural killer cell activation involved in immune response
Cellular component: extracellular space; extracellular region
Molecular function: type I interferon receptor binding; cytokine activity

References
PMID 15164053, PMID 6548765, PMID 4057246, PMID 6387705

Protein: Interferon alpha-16 (gene IFNA16, UniProt P05015, HMDBP14007); also called IFN-alpha-16, Interferon alpha-WA